mycophenolic acid glucuronide
Rattus norvegicus, Comparative Toxicogenomics Database, MeSH C113145

Interactions in context:
- ABCC2 protein affects the transport of mycophenolic acid glucuronide (PMID 15816878)
- Cyclosporine inhibits the reaction [ABCC2 protein affects the transport of mycophenolic acid glucuronide] (PMID 15816878)
